Relations of Homo sapiens FGG in PathBank, through Pathway Commons
Pathway Commons derived these pairs by rule from the database's reactions. Any PMIDs belong to those reactions, and may not test the pair.

FGG has its state changed by F2 [PMID 1930190, 2384594, 2742826, 9459334, 9469622, 11833835 and 2 more]; PLG.